Organism: Homo sapiens

Receptors in cell-cell communication lists:
IFNAR1 (Interferon alpha/beta receptor 1): listed by CellCall (via LIANA), CellTalkDB, ConnectomeDB2025, Guide to Pharmacology (via LIANA), LRdb, NicheNet v1, NicheNet v2, OmniPath ligrecextra, Pavlicev 2017, Qiao 2014, Ramilowski 2015, connectomeDB2020, iTALK; secreted ligand; literature supported; stimulation; PMID 1834641, 17174979, 21856167, 9334213, 21854986, 7592797
IFNAR2 (Interferon alpha/beta receptor 2): listed by CellCall (via LIANA), CellTalkDB, ConnectomeDB2025, Guide to Pharmacology (via LIANA), LRdb, NicheNet v1, NicheNet v2, OmniPath ligrecextra, Pavlicev 2017, Qiao 2014, Ramilowski 2015, connectomeDB2020, iTALK; secreted ligand; literature supported; stimulation; PMID 10339405, 11888273, 17174979, 21854986, 21856167, 10984492, 10395669, 20496919, 17001036, 18027911, 8969169, 21819146
IFNAR1+IFNAR2: listed by CellCall (via LIANA), CellChatDB (via LIANA), CellChatDB v2, CellPhoneDB v5, Cellinker (via LIANA), ICELLNET (via LIANA), ICELLNET v2, LIANA consensus, OmniPath ligrecextra; IFN-I signalling; secreted signaling; KEGG: hsa04060; Signaling by Interferon; ligand-receptor; Cytokine: type 2; PMID 15032600, 11888273, 1834641, 10339405
CR2 (Complement receptor type 2): listed by Cellinker (via LIANA), ConnectomeDB2025, LIANA consensus, NicheNet v2; PMID 16785534
[this ligand]+IFNAR1+IFNAR2: listed by CellPhoneDB (via LIANA), OmniPath ligrecextra

Ligand: IFNA2
Protein name: Interferon alpha-2